# TRIM6
Organism: Homo sapiens
Identifier: Q9C030
Protein name: Tripartite motif-containing protein 6

Regulation collected from pathway and interaction resources:
- BIRC6+RPS27A complex activates TRIM6 [SIGNOR; PMID 34199813]
- BIRC6+UBA52 complex activates TRIM6 [SIGNOR; PMID 34199813]
- BIRC6+UBB complex activates TRIM6 [SIGNOR; PMID 34199813]
- BIRC6+UBC complex activates TRIM6 [SIGNOR; PMID 34199813]
- RPS27A+UBE2A complex activates TRIM6 [SIGNOR; PMID 34199813]
- RPS27A+UBE2B complex activates TRIM6 [SIGNOR; PMID 34199813]
- RPS27A+UBE2C complex activates TRIM6 [SIGNOR; PMID 34199813]
- RPS27A+UBE2D1 complex activates TRIM6 [SIGNOR; PMID 34199813]
- RPS27A+UBE2D2 complex activates TRIM6 [SIGNOR; PMID 34199813]
- RPS27A+UBE2D3 complex activates TRIM6 [SIGNOR; PMID 34199813]
- RPS27A+UBE2D4 complex activates TRIM6 [SIGNOR; PMID 34199813]
- RPS27A+UBE2E1 complex activates TRIM6 [SIGNOR; PMID 34199813]
- RPS27A+UBE2E2 complex activates TRIM6 [SIGNOR; PMID 34199813]
- RPS27A+UBE2E3 complex activates TRIM6 [SIGNOR; PMID 34199813]
- RPS27A+UBE2G1 complex activates TRIM6 [SIGNOR; PMID 34199813]
- RPS27A+UBE2G2 complex activates TRIM6 [SIGNOR; PMID 34199813]
- RPS27A+UBE2H complex activates TRIM6 [SIGNOR; PMID 34199813]
- RPS27A+UBE2I complex activates TRIM6 [SIGNOR; PMID 34199813]
- RPS27A+UBE2J1 complex activates TRIM6 [SIGNOR; PMID 34199813]
- RPS27A+UBE2J2 complex activates TRIM6 [SIGNOR; PMID 34199813]
- RPS27A+UBE2K complex activates TRIM6 [SIGNOR; PMID 34199813]
- RPS27A+UBE2L3 complex activates TRIM6 [SIGNOR; PMID 34199813]
- RPS27A+UBE2L5 complex activates TRIM6 [SIGNOR; PMID 34199813]
- RPS27A+UBE2L6 complex activates TRIM6 [SIGNOR; PMID 34199813]
- RPS27A+UBE2M complex activates TRIM6 [SIGNOR; PMID 34199813]
- RPS27A+UBE2N complex activates TRIM6 [SIGNOR; PMID 34199813]
- RPS27A+UBE2NL complex activates TRIM6 [SIGNOR; PMID 34199813]
- RPS27A+UBE2Q1 complex activates TRIM6 [SIGNOR; PMID 34199813]
- RPS27A+UBE2Q2 complex activates TRIM6 [SIGNOR; PMID 34199813]
- RPS27A+UBE2R2 complex activates TRIM6 [SIGNOR; PMID 34199813]
- RPS27A+UBE2S complex activates TRIM6 [SIGNOR; PMID 34199813]
- RPS27A+UBE2T complex activates TRIM6 [SIGNOR; PMID 34199813]
- RPS27A+UBE2U complex activates TRIM6 [SIGNOR; PMID 34199813]
- RPS27A+UBE2V1 complex activates TRIM6 [SIGNOR; PMID 34199813]
- RPS27A+UBE2V2 complex activates TRIM6 [SIGNOR; PMID 34199813]
- RPS27A+UBE2W complex activates TRIM6 [SIGNOR; PMID 34199813]
- RPS27A+UBE2Z complex activates TRIM6 [SIGNOR; PMID 34199813]
- UBA52+UBE2A complex activates TRIM6 [SIGNOR; PMID 34199813]
- UBA52+UBE2B complex activates TRIM6 [SIGNOR; PMID 34199813]
- UBA52+UBE2C complex activates TRIM6 [SIGNOR; PMID 34199813]
- UBA52+UBE2D1 complex activates TRIM6 [SIGNOR; PMID 34199813]
- UBA52+UBE2D2 complex activates TRIM6 [SIGNOR; PMID 34199813]
- UBA52+UBE2D3 complex activates TRIM6 [SIGNOR; PMID 34199813]
- UBA52+UBE2D4 complex activates TRIM6 [SIGNOR; PMID 34199813]
- UBA52+UBE2E1 complex activates TRIM6 [SIGNOR; PMID 34199813]
- UBA52+UBE2E2 complex activates TRIM6 [SIGNOR; PMID 34199813]
- UBA52+UBE2E3 complex activates TRIM6 [SIGNOR; PMID 34199813]
- UBA52+UBE2G1 complex activates TRIM6 [SIGNOR; PMID 34199813]
- UBA52+UBE2G2 complex activates TRIM6 [SIGNOR; PMID 34199813]
- UBA52+UBE2H complex activates TRIM6 [SIGNOR; PMID 34199813]
- UBA52+UBE2I complex activates TRIM6 [SIGNOR; PMID 34199813]
- UBA52+UBE2J1 complex activates TRIM6 [SIGNOR; PMID 34199813]
- UBA52+UBE2J2 complex activates TRIM6 [SIGNOR; PMID 34199813]
- UBA52+UBE2K complex activates TRIM6 [SIGNOR; PMID 34199813]
- UBA52+UBE2L3 complex activates TRIM6 [SIGNOR; PMID 34199813]
- UBA52+UBE2L5 complex activates TRIM6 [SIGNOR; PMID 34199813]
- UBA52+UBE2L6 complex activates TRIM6 [SIGNOR; PMID 34199813]
- UBA52+UBE2M complex activates TRIM6 [SIGNOR; PMID 34199813]
- UBA52+UBE2N complex activates TRIM6 [SIGNOR; PMID 34199813]
- UBA52+UBE2NL complex activates TRIM6 [SIGNOR; PMID 34199813]
- UBA52+UBE2Q1 complex activates TRIM6 [SIGNOR; PMID 34199813]
- UBA52+UBE2Q2 complex activates TRIM6 [SIGNOR; PMID 34199813]
- UBA52+UBE2R2 complex activates TRIM6 [SIGNOR; PMID 34199813]
- UBA52+UBE2S complex activates TRIM6 [SIGNOR; PMID 34199813]
- UBA52+UBE2T complex activates TRIM6 [SIGNOR; PMID 34199813]
- UBA52+UBE2U complex activates TRIM6 [SIGNOR; PMID 34199813]
- UBA52+UBE2V1 complex activates TRIM6 [SIGNOR; PMID 34199813]
- UBA52+UBE2V2 complex activates TRIM6 [SIGNOR; PMID 34199813]
- UBA52+UBE2W complex activates TRIM6 [SIGNOR; PMID 34199813]
- UBA52+UBE2Z complex activates TRIM6 [SIGNOR; PMID 34199813]
- UBB+UBE2A complex activates TRIM6 [SIGNOR; PMID 34199813]
- UBB+UBE2B complex activates TRIM6 [SIGNOR; PMID 34199813]
- UBB+UBE2C complex activates TRIM6 [SIGNOR; PMID 34199813]
- UBB+UBE2D1 complex activates TRIM6 [SIGNOR; PMID 34199813]
- UBB+UBE2D2 complex activates TRIM6 [SIGNOR; PMID 34199813]
- UBB+UBE2D3 complex activates TRIM6 [SIGNOR; PMID 34199813]
- UBB+UBE2D4 complex activates TRIM6 [SIGNOR; PMID 34199813]
- UBB+UBE2E1 complex activates TRIM6 [SIGNOR; PMID 34199813]
- UBB+UBE2E2 complex activates TRIM6 [SIGNOR; PMID 34199813]
- UBB+UBE2E3 complex activates TRIM6 [SIGNOR; PMID 34199813]
- UBB+UBE2G1 complex activates TRIM6 [SIGNOR; PMID 34199813]
- UBB+UBE2G2 complex activates TRIM6 [SIGNOR; PMID 34199813]
- UBB+UBE2H complex activates TRIM6 [SIGNOR; PMID 34199813]
- UBB+UBE2I complex activates TRIM6 [SIGNOR; PMID 34199813]
- UBB+UBE2J1 complex activates TRIM6 [SIGNOR; PMID 34199813]
- UBB+UBE2J2 complex activates TRIM6 [SIGNOR; PMID 34199813]
- UBB+UBE2K complex activates TRIM6 [SIGNOR; PMID 34199813]
- UBB+UBE2L3 complex activates TRIM6 [SIGNOR; PMID 34199813]
- UBB+UBE2L5 complex activates TRIM6 [SIGNOR; PMID 34199813]
- UBB+UBE2L6 complex activates TRIM6 [SIGNOR; PMID 34199813]
- UBB+UBE2M complex activates TRIM6 [SIGNOR; PMID 34199813]
- UBB+UBE2N complex activates TRIM6 [SIGNOR; PMID 34199813]
- UBB+UBE2NL complex activates TRIM6 [SIGNOR; PMID 34199813]
- UBB+UBE2Q1 complex activates TRIM6 [SIGNOR; PMID 34199813]
- UBB+UBE2Q2 complex activates TRIM6 [SIGNOR; PMID 34199813]
- UBB+UBE2R2 complex activates TRIM6 [SIGNOR; PMID 34199813]
- UBB+UBE2S complex activates TRIM6 [SIGNOR; PMID 34199813]
- UBB+UBE2T complex activates TRIM6 [SIGNOR; PMID 34199813]
- UBB+UBE2U complex activates TRIM6 [SIGNOR; PMID 34199813]
- UBB+UBE2V1 complex activates TRIM6 [SIGNOR; PMID 34199813]
- UBB+UBE2V2 complex activates TRIM6 [SIGNOR; PMID 34199813]
- UBB+UBE2W complex activates TRIM6 [SIGNOR; PMID 34199813]
- UBB+UBE2Z complex activates TRIM6 [SIGNOR; PMID 34199813]
- UBC+UBE2A complex activates TRIM6 [SIGNOR; PMID 34199813]
- UBC+UBE2B complex activates TRIM6 [SIGNOR; PMID 34199813]
- UBC+UBE2C complex activates TRIM6 [SIGNOR; PMID 34199813]
- UBC+UBE2D1 complex activates TRIM6 [SIGNOR; PMID 34199813]
- UBC+UBE2D2 complex activates TRIM6 [SIGNOR; PMID 34199813]
- UBC+UBE2D3 complex activates TRIM6 [SIGNOR; PMID 34199813]
- UBC+UBE2D4 complex activates TRIM6 [SIGNOR; PMID 34199813]
- UBC+UBE2E1 complex activates TRIM6 [SIGNOR; PMID 34199813]
- UBC+UBE2E2 complex activates TRIM6 [SIGNOR; PMID 34199813]
- UBC+UBE2E3 complex activates TRIM6 [SIGNOR; PMID 34199813]
- UBC+UBE2G1 complex activates TRIM6 [SIGNOR; PMID 34199813]
- UBC+UBE2G2 complex activates TRIM6 [SIGNOR; PMID 34199813]
- UBC+UBE2H complex activates TRIM6 [SIGNOR; PMID 34199813]
- UBC+UBE2I complex activates TRIM6 [SIGNOR; PMID 34199813]
- UBC+UBE2J1 complex activates TRIM6 [SIGNOR; PMID 34199813]
- UBC+UBE2J2 complex activates TRIM6 [SIGNOR; PMID 34199813]
- UBC+UBE2K complex activates TRIM6 [SIGNOR; PMID 34199813]
- UBC+UBE2L3 complex activates TRIM6 [SIGNOR; PMID 34199813]
- UBC+UBE2L5 complex activates TRIM6 [SIGNOR; PMID 34199813]
- UBC+UBE2L6 complex activates TRIM6 [SIGNOR; PMID 34199813]
- UBC+UBE2M complex activates TRIM6 [SIGNOR; PMID 34199813]
- UBC+UBE2N complex activates TRIM6 [SIGNOR; PMID 34199813]
- UBC+UBE2NL complex activates TRIM6 [SIGNOR; PMID 34199813]
- UBC+UBE2Q1 complex activates TRIM6 [SIGNOR; PMID 34199813]
- UBC+UBE2Q2 complex activates TRIM6 [SIGNOR; PMID 34199813]
- UBC+UBE2R2 complex activates TRIM6 [SIGNOR; PMID 34199813]
- UBC+UBE2S complex activates TRIM6 [SIGNOR; PMID 34199813]
- UBC+UBE2T complex activates TRIM6 [SIGNOR; PMID 34199813]
- UBC+UBE2U complex activates TRIM6 [SIGNOR; PMID 34199813]
- UBC+UBE2V1 complex activates TRIM6 [SIGNOR; PMID 34199813]
- UBC+UBE2V2 complex activates TRIM6 [SIGNOR; PMID 34199813]
- UBC+UBE2W complex activates TRIM6 [SIGNOR; PMID 34199813]
- UBC+UBE2Z complex activates TRIM6 [SIGNOR; PMID 34199813]
- Binding partners, no direction known: TRIM5 [BioGRID, HINT, HPRD, Lit-BM-17; PMID 16775307, 11331580, 16828831]; TRIM6 [HINT, HPRD, Lit-BM-17; PMID 11331580, 17156811, 21680743]

Intercellular roles and location: intracellular